# AARS1
Organism: Homo sapiens

Complexes listed under this subunit:
- AARS1 x2 [PDB; PDB:5knn, PDB:4xeo]